Dinsed (USAN/INN)
KEGG drug D03848

Properties:
* Formula: C14H14N4O8S2
* Exact mass: 430.0253
* Mol weight: 430.42

Efficacy:
* Coccidiostat (for poultry)

Cross-references:
* CAS: 96-62-8
* PubChem: 17397934
* ChEBI: 177610
* LigandBox: D03848
* NIKKAJI: J4.721J
